Phylloquinone biosynthesis in Synechococcus sp. (strain JA-2-3B'a(2-13)) (Cyanobacteria bacterium Yellowstone B-Prime)

Class: Cofactor biosynthesis

Member: 2-succinyl-5-enolpyruvyl-6-hydroxy-3-cyclohexene-1-carboxylate synthase, gene menD (CYB_2045), UniProt Q2JK10, EC 2.2.1.9
  isochorismate + 2-oxoglutarate + H(+) = 5-enolpyruvoyl-6-hydroxy-2-succinyl-cyclohex-3-ene-1-carboxylate + CO2 [RHEA:25593]
  Cofactors: Mg(2+), Mn(2+), thiamine diphosphate
  Evidence for the pathway: by sequence model
